3-ethoxycarbonyl-2-methyl-4-(2-nitrophenyl)-4,11-dihydro-1H-pyrido(2,3-b)(1,5)benzodiazepine
Caenorhabditis elegans, Comparative Toxicogenomics Database, MeSH C000591456

3-ethoxycarbonyl-2-methyl-4-(2-nitrophenyl)-4,11-dihydro-1H-pyrido(2,3-b)(1,5)benzodiazepine binds to protein:
- exp-1, unc-49 (PMID 36029931)

Effects on cell and tissue processes:
- 3-ethoxycarbonyl-2-methyl-4-(2-nitrophenyl)-4,11-dihydro-1H-pyrido(2,3-b)(1,5)benzodiazepine results in increased negative regulation of defecation rhythm, in Digestive System (PMID 36029931)
- UNC-25 gene mutant form inhibits the reaction [3-ethoxycarbonyl-2-methyl-4-(2-nitrophenyl)-4,11-dihydro-1H-pyrido(2,3-b)(1,5)benzodiazepine results in increased negative regulation of defecation rhythm], in Digestive System (PMID 36029931)
- 3-ethoxycarbonyl-2-methyl-4-(2-nitrophenyl)-4,11-dihydro-1H-pyrido(2,3-b)(1,5)benzodiazepine results in increased negative regulation of oviposition, in Ovum (PMID 36029931)
- 3-ethoxycarbonyl-2-methyl-4-(2-nitrophenyl)-4,11-dihydro-1H-pyrido(2,3-b)(1,5)benzodiazepine results in increased negative regulation of vulval development, in Vulva (PMID 36029931)
- 3-ethoxycarbonyl-2-methyl-4-(2-nitrophenyl)-4,11-dihydro-1H-pyrido(2,3-b)(1,5)benzodiazepine results in increased positive regulation of locomotion, in Body Regions (PMID 36029931)
- UNC-25 gene mutant form inhibits the reaction [3-ethoxycarbonyl-2-methyl-4-(2-nitrophenyl)-4,11-dihydro-1H-pyrido(2,3-b)(1,5)benzodiazepine results in increased positive regulation of locomotion], in Body Regions (PMID 36029931)
